ethylene bromohydrin
Rattus norvegicus, Comparative Toxicogenomics Database, MeSH C025475

Interactions in context:
- CYP2E1 protein results in increased metabolism of ethylene bromohydrin (PMID 8861782)
